Left side:
- L-cysteinyl-[PqsD protein]: GENERIC:12688; reactive part L-cysteine residue (CHEBI:29950)
- anthraniloyl-CoA [anthraniloyl-CoA(4−)]: CHEBI:57331; formula C28H37N8O17P3S, charge -4; SMILES CC(C)(COP(=O)([O-])OP(=O)([O-])OC[C@H]1O[C@@H](n2cnc3c(N)ncnc32)[C@H](O)[C@@H]1OP(=O)([O-])[O-])[C@@H](O)C(=O)NCCC(=O)NCCSC(=O)c1ccccc1N
Right side:
- S-anthraniloyl-L-cysteinyl-[PqsD protein]: GENERIC:12689; reactive part S-anthraniloyl-L-cysteine residue (CHEBI:133304)
- CoA [coenzyme A(4−)]: CHEBI:57287; formula C21H32N7O16P3S, charge -4; SMILES CC(C)(COP(=O)([O-])OP(=O)([O-])OC[C@H]1O[C@@H](n2cnc3c(N)ncnc32)[C@H](O)[C@@H]1OP(=O)([O-])[O-])[C@@H](O)C(=O)NCCC(=O)NCCS
Reaction SMILES (left to right): *N[C@@H](CS)C(*)=O.CC(C)(COP(=O)([O-])OP(=O)([O-])OC[C@H]1O[C@@H](N2C=NC3=C2N=CN=C3N)[C@H](O)[C@@H]1OP(=O)([O-])[O-])[C@@H](O)C(=O)NCCC(=O)NCCSC(=O)C1=CC=CC=C1N>>*N[C@@H](CSC(=O)C1=CC=CC=C1N)C(*)=O.CC(C)(COP(=O)([O-])OP(=O)([O-])OC[C@H]1O[C@@H](N2C=NC3=C2N=CN=C3N)[C@H](O)[C@@H]1OP(=O)([O-])[O-])[C@@H](O)C(=O)NCCC(=O)NCCS
Status: approved, chemically balanced.

Literature: PMID:19694421, PMID:25960261, PMID:24239007

These participants make up RHEA:50476: L-cysteinyl-[PqsD protein] + anthraniloyl-CoA = S-anthraniloyl-L-cysteinyl-[PqsD protein] + CoA
Cross-references: MetaCyc RXN-17709; KEGG R11586
Comment: RHEA:50476 part of RHEA:50472
